Organism: Pseudomonas fluorescens (strain SBW25)

Sub-pathway: ADP-L-glycero-beta-D-manno-heptose from D-glycero-beta-D-manno-heptose 7-phosphate
Step 1 of 4: Bifunctional protein HldE, gene hldE (PFLU_0482), UniProt C3KDB8, EC 2.7.1.167, 2.7.7.70
  D-glycero-beta-D-manno-heptose 7-phosphate + ATP = D-glycero-beta-D-manno-heptose 1,7-bisphosphate + ADP + H(+) [RHEA:27473]
  D-glycero-beta-D-manno-heptose 1-phosphate + ATP + H(+) = ADP-D-glycero-beta-D-manno-heptose + diphosphate [RHEA:27465]
  Evidence for the pathway: by sequence model
Step 3 of 4: Bifunctional protein HldE, gene hldE (PFLU_0482), UniProt C3KDB8, EC 2.7.1.167, 2.7.7.70
  D-glycero-beta-D-manno-heptose 7-phosphate + ATP = D-glycero-beta-D-manno-heptose 1,7-bisphosphate + ADP + H(+) [RHEA:27473]
  D-glycero-beta-D-manno-heptose 1-phosphate + ATP + H(+) = ADP-D-glycero-beta-D-manno-heptose + diphosphate [RHEA:27465]
  Function: Catalyzes the phosphorylation of D-glycero-D-manno-heptose 7-phosphate at the C-1 position to selectively form D-glycero-beta-D-manno-heptose-1,7-bisphosphate.
  Function: Catalyzes the ADP transfer from ATP to D-glycero-beta-D-manno-heptose 1-phosphate, yielding ADP-D-glycero-beta-D-manno-heptose.
  Evidence for the pathway: by sequence model

Pathway: ADP-L-glycero-beta-D-manno-heptose biosynthesis (nucleotide-sugar biosynthesis) in Pseudomonas fluorescens (strain SBW25).
